A drug

Properties
- Formula: C16H21NO2. HCl
- Exact mass: 295.1339
- Mol weight: 295.80

Efficacy
- Antiarrhythmic, Cardiac depressant, beta-Adrenergic receptor antagonist

Targets
- ADRB

Pathways of the targets
- Calcium signaling pathway (hsa04020)
- Neuroactive ligand-receptor interaction (hsa04080)
- Adrenergic signaling in cardiomyocytes (hsa04261)

Interactions
- Drug interaction

Class
- Cardiovascular agent
- DG01466  Adrenergic receptor antagonist
- DG01464  beta-Adrenergic receptor antagonist (Beta blocker)
- DG01653  Antiarrhythmics
- DG01806  Class II antiarrhythmic agent

Name of this drug: Dexpropranolol hydrochloride (USAN)
KEGG drug D03729

Classification
- Drug groups > Cardiovascular agent > DG01466  Adrenergic receptor antagonist > DG01464  beta-Adrenergic receptor antagonist (Beta blocker)
- Drug groups > Cardiovascular agent > DG01653  Antiarrhythmics > DG01806  Class II antiarrhythmic agent
- Target-based classification of drugs > G Protein-coupled receptors > Rhodopsin family > Adrenaline > ADRB

Comment
- Class II antiarrhythmic agent
- See Propranolol

Cross-references
- CAS: 13071-11-9
- PubChem: 17397818
- ChEBI: 51161
- LigandBox: D03729
- NIKKAJI: J237.776D
